Reaction: 4 PMF (MNXM01) [side 1] + 2 an oxidized c-type cytochrome (MNXM230) [side 1] + ubiquinol-6 (MNXM5319) [side 1] = 4 PMF (MNXM01) [side 2] + 2 Cytochromes-C-Reduced (MNXM537) [side 1] + ubiquinone-2 (MNXM723089) [side 1]
Not balanced or not checked. Transport between compartments.
Compounds:
- PMF (MNXM01; mnx:PMF), H, charge 1, SMILES [H+]
- an oxidized c-type cytochrome (MNXM230; metacycM:Cytochromes-C-Oxidized), C34H32FeN4O4S2*2, charge -1, SMILES [*]SC(C)C1=C(C)C2=CC3=C(C(C)S[*])C(C)=C4C=C5C(C)=C(CCC(=O)[O-])C6=[N+]5[Fe-]5(N7C(=CC1=[N+]25)C(C)=C(CCC(=O)[O-])C7=C6)N43
- ubiquinol-6 (MNXM5319; chebi:52970), C39H60O4, charge 0, SMILES COC1=C(O)C(C)=C(C/C=C(\C)CC/C=C(\C)CC/C=C(\C)CC/C=C(\C)CC/C=C(\C)CCC=C(C)C)C(O)=C1OC
- Cytochromes-C-Reduced (MNXM537; seedM:cpd26785), C34H32FeN4O4S2*2, charge -2, SMILES [*]SC(C)C1=C(C)C2=CC3=C(C(C)S[*])C(C)=C4C=C5C(C)=C(CCC(=O)[O-])C6=[N+]5[Fe-2]5(N2C1=CC1=C(C)C(CCC(=O)[O-])=C([CH+]6)N15)N43
- ubiquinone-2 (MNXM723089; chebi:46372), C19H26O4, charge 0, SMILES COC1=C(OC)C(=O)C(C/C=C(\C)CCC=C(C)C)=C(C)C1=O

The same reaction in each source database:
- ModelSEED: 2 H+ [outside] + Ubiquinol-6 [outside] + 2 Cytochromes-C-Oxidized [outside] = 4 H+ [inside] + Q [outside] + 2 Cytochromes-C-Reduced [outside]

Names: Complex_III

Source identifiers: ModelSEED rxn30644
MetaNetX MNXR179318
